Reaction: NAD+ + Leukotriene B4 <-> NADH + H+ + 12-Keto-leukotriene B4 (SABIO-RK)
Pathways: Arachidonic acid metabolism
KEGG Reaction: R03863